Candidate Homo sapiens genes, from OCR of the figure and alias matching: IL1RAP, IL18, CD14, IL1B, IL1R1, MYD88, TIRAP, IRAK4, NLRP3, IRAK2, IRAK1, TRAF6, TIFAB, RELA, HNRNPA1, IL16, IL6

Caption: Cell intrinsic dysregulation of innate immune signaling in MDS HSCs. TLRs and interleukin-1 receptor (IL-1R)/IL1RAP recruit MyD88 and IRAK4/2 (Myddosome complex) upon ligand binding (lipopolysaccharide [LPS], S100A alarmins, and IL-1). CD14 functions as a coreceptor of TLR4 in response to LPS. Toll-interleukin 1 receptor (TIR) domain containing adaptor protein (TIRAP) can also increase the efficiency of Myddosome assembly by binding MyD88. IRAK4, a serine/threonine kinase, activates IRAK2 and/or IRAK1 through IRAK4-dependent phosphorylation. IRAK1 activates the ubiquitin (Ub) ligase, TRAF6, which mediates signaling to NF-κB, MAPK, and RNA binding proteins (ie, hnRNPA1) through K63-linked Ub chains, leading to expression of proinflammatory cytokines and NLRP3 or splicing of the Rho guanosine triphosphatase–activating protein Arhgap. microRNA-146a (miR-146a) suppresses IRAK1 and TRAF6 protein expression. miR-145 suppresses TIRAP protein expression. TIFAB suppresses TRAF6 protein stability. Inflammosome activation results in caspase 1–dependent IL-1β processing and pyroptosis. Proteins and genes in green are downregulated and/or deleted in MDS. Proteins and genes in red are overexpressed and/or activated in MDS. Steps of the signaling pathway that have been pharmacologically inhibited are indicated. Adapted from Varney et al.
Paper: Chronic immune response dysregulation in MDS pathogenesis. Laura Barreyro, et al. Blood. 2018 Oct 11;132(15):1553-1560. PMC6182269, F1
Pathway figure: Cell intrinsic dysregulation of innate immune signaling in MDS HSCs
